Equation: (2S)-3-(1H-indol-3-yl)-2-isocyanopropanoate + 2-oxoglutarate + O2 + H(+) = 3-[(E)-2-isocyanovinyl]indole + succinate + 2 CO2 + H2O
Left side:
- (2S)-3-(1H-indol-3-yl)-2-isocyanopropanoate: CHEBI:140652; formula C12H9N2O2, charge -1; SMILES [C-]#[N+][C@@H](Cc1c[nH]c2ccccc12)C(=O)[O-]
- 2-oxoglutarate [2-oxoglutarate(2−)]: CHEBI:16810; formula C5H4O5, charge -2; SMILES O=C([O-])CCC(=O)C(=O)[O-]
- O2 [dioxygen]: CHEBI:15379; formula O2, charge 0; SMILES O=O
- H(+) [hydron]: CHEBI:15378; formula H, charge 1; SMILES [H+]
Right side:
- 3-[(E)-2-isocyanovinyl]indole: CHEBI:140654; formula C11H8N2, charge 0; SMILES [C-]#[N+]/C=C/c1c[nH]c2ccccc12
- succinate [succinate(2−)]: CHEBI:30031; formula C4H4O4, charge -2; SMILES O=C([O-])CCC(=O)[O-]
- H2O [water]: CHEBI:15377; formula H2O, charge 0; SMILES O
- 2 x CO2 [carbon dioxide]: CHEBI:16526; formula CO2, charge 0; SMILES O=C=O
Reaction SMILES (left to right): [C-]#[N+][C@@H](CC1=CNC2=C1C=CC=C2)C(=O)[O-].O=C([O-])CCC(=O)C(=O)[O-].O=O.[H+]>>[C-]#[N+]/C=C/C1=CNC2=CC=CC=C12.O=C([O-])CCC(=O)[O-].O=C=O.O=C=O.[H]O[H]
Status: approved, chemically balanced.

Literature: PMID:16206308, PMID:28212039

Enzyme classification: EC 1.14.20.12, 3-[(E)-2-isocyanoethenyl]-1H-indole synthase
Cross-references: MetaCyc RXN-19265; KEGG R12083
Rhea entry RHEA:56704.
